PLEKHG4 (pleckstrin homology domain containing, family G (with RhoGef domain) member 4)
Signalling relations curated in SPIKE. Organism: Homo sapiens.

- Interacts with: COIL (IP) [PMID 16713569]